MTOR pathway
Genetic variants in the mTOR pathway and breast cancer risk in African American women. Ting-Yuan David Cheng, et al. Carcinogenesis. 2016 Jan;37(1):49-55. PMC5006112, F1

Overview of the mTOR pathway. 4E-BP1, 4E-binding protein-1; AMP, adenosine monophosphate; AMPK, AMP-activated protein kinase; ATP, adenosine triphosphate; eIF-4E, eukaryotic initiation factor-4E; ER, estrogen receptor; IRS, insulin receptor substrate; MAPK, mitogen-activated protein kinase; MLST8, mTOR-associated protein, LST8 homolog; mSIN1, mammalian stress-activated protein kinase interacting protein 1; PGF, placental growth factor; PRAS40, proline-rich Akt substrate 40kDa; Proctor, protein observed with Rictor; PTEN, phosphatase and tensin homologue; Raf, Raf-1 proto-oncogene, serine/threonine kinase; Raptor, regulatory associated protein of mTOR; Rictor, rapamycin-insensitive companion of mTOR; S6, 40S ribosomal protein; S6K1, S6 kinase 1; STK11, serine/threonine kinase 11; TSC, tuberous sclerosis complex.

Text mining of the figure suggests these Homo sapiens genes: EGFR, RICTOR, MTOR, PTEN, TSC2, TSC1, STK11, PGF
